fluorexon
Homo sapiens, Comparative Toxicogenomics Database, MeSH C007740

Interactions in context:
- ABCB1 protein results in increased export of fluorexon (PMID 16442095)
- ABCB1 protein results in increased secretion of fluorexon (PMID 12235267)
- Beclomethasone inhibits the reaction [ABCB1 protein results in increased export of fluorexon] (PMID 16442095)
- [Carvedilol results in decreased activity of ABCB1 protein] which results in increased uptake of fluorexon (PMID 10571255)
- Clotrimazole inhibits the reaction [ABCB1 protein results in increased secretion of fluorexon] (PMID 12235267)
- Cyclosporine inhibits the reaction [ABCB1 protein results in increased secretion of fluorexon] (PMID 12235267)
- desisobutyrylciclesonide inhibits the reaction [ABCB1 protein results in increased export of fluorexon] (PMID 16442095)
- Ketoconazole inhibits the reaction [ABCB1 protein results in increased secretion of fluorexon] (PMID 12235267)
- Miconazole inhibits the reaction [ABCB1 protein results in increased secretion of fluorexon] (PMID 12235267)
- Mometasone Furoate inhibits the reaction [ABCB1 protein results in increased export of fluorexon] (PMID 16442095)
- Reserpine inhibits the reaction [ABCB1 protein results in increased secretion of fluorexon] (PMID 12235267)
- Troleandomycin inhibits the reaction [ABCB1 protein results in increased secretion of fluorexon] (PMID 12235267)
- Verapamil inhibits the reaction [ABCB1 protein results in increased export of fluorexon] (PMID 16442095)
- [Verapamil results in decreased activity of ABCB1 protein] which results in increased uptake of fluorexon (PMID 10571255)
- ABCC1 protein affects the export of fluorexon (PMID 15670588)
- ABCC1 protein affects the transport of fluorexon (PMID 10685512, 15670588)
- ABCC1 protein results in increased export of fluorexon (PMID 16156793)
- ABCC1 protein results in increased import of fluorexon (PMID 18955043)
- [Glycyrrhetinic Acid affects the activity of ABCC1 protein] which results in increased abundance of fluorexon (PMID 18204840)
- [Indomethacin affects the activity of ABCC1 protein] which results in increased abundance of fluorexon (PMID 18204840)
- [matairesinol affects the activity of ABCC1 protein] which results in increased abundance of fluorexon (PMID 18204840)
- Mefloquine inhibits the reaction [ABCC1 protein affects the export of fluorexon] (PMID 16004972)
- nobiletin promotes the reaction [ABCC1 protein results in increased import of fluorexon] (PMID 18955043)
- Quercetin inhibits the reaction [ABCC1 protein results in increased export of fluorexon] (PMID 16156793)
- robinetin inhibits the reaction [ABCC1 protein affects the export of fluorexon] (PMID 15670588)
- Silymarin inhibits the reaction [ABCC1 protein results in increased export of fluorexon] (PMID 16156793)
- [verlukast affects the activity of ABCC1 protein] which results in increased abundance of fluorexon (PMID 18204840)
- verlukast inhibits the reaction [ABCC1 protein affects the export of fluorexon] (PMID 16004972)
- verlukast inhibits the reaction [ABCC1 protein results in increased export of fluorexon] (PMID 16156793)
- Vincristine inhibits the reaction [ABCC1 protein affects the transport of fluorexon] (PMID 10685512)
- ABCC2 protein affects the export of fluorexon (PMID 15670588)
- ABCC2 protein affects the transport of fluorexon (PMID 15848949)
- ABCC2 protein alternative form results in increased abundance of fluorexon (PMID 22027652)
- robinetin inhibits the reaction [ABCC2 protein affects the export of fluorexon] (PMID 15670588)
- ABCC6 affects the transport of fluorexon (PMID 14667841)
